OptFlux repository model AraGEM: Phenylalanine, tyrosine and tryptophan biosynthesis Phenylalanine, tyrosine and tryptophan biosynthesis (phenylalanine)
Organism: Arabidopsis thaliana
1 reaction and 3 genes.

1. enolase, putative (R03084_c), EC 4.2.1.10, 4.2.1.11
   3-Dehydroquinate ⇌ 3-Dehydroshikimate + H2O_c  (cytosol)
   Genes: ENO1 or LOS2 or MEE32

Genes: ENO1, LOS2, MEE32